beta-glucan degradation locus of uncultured bacterium (PUL0341)
============================================================

Experimentally studied polysaccharide utilization locus (dbCAN-PUL).
Substrate: beta-glucan
Direction: degradation
Organism: uncultured bacterium
Genome: LT674131, 1-35638
Loci: SIP56491.1-SIP56533.1
Evidence: fosmid library screen, enzyme activity assay, thin layer chromatography
PMID: 28091525
CAZyme families: GH32,GH5_2,GH91
Paper: A fibrolytic potential in the human ileum mucosal microbiota revealed by functional metagenomic. 28091525, Sci Rep. 2017 Jan 16;7:40248. doi: 10.1038/srep40248.

The digestion of dietary fibers is a major function of the human intestinal microbiota. So far this function has been attributed to the microorganisms inhabiting the colon, and many studies have focused on this distal part of the gastrointestinal tract using easily accessible fecal material. However, microbial fermentations, supported by the presence of short-chain fatty acids, are suspected to occur in the upper small intestine, particularly in the ileum. Using a fosmid library from the human ileal mucosa, we screened 20,000 clones for their activities against carboxymethylcellulose and xylans chosen as models of the major plant cell wall (PCW) polysaccharides from dietary fibres. Eleven positive clones revealed a broad range of CAZyme encoding genes from Bacteroides and Clostridiales species, as well as Polysaccharide Utilization Loci (PULs). The functional glycoside hydrolase genes were identified, and oligosaccharide break-down products examined from different polysaccharides including mixed-linkage beta-glucans. CAZymes and PULs were also examined for their prevalence in human gut microbiome. Several clusters of genes of low prevalence in fecal microbiome suggested they belong to unidentified strains rather specifically established upstream the colon, in the ileum. Thus, the ileal mucosa-associated microbiota encompasses the enzymatic potential for PCW polysaccharide degradation in the small intestine.

Genes in order:

SIP56491.1, 1-948 (-): CAZyme, GH32
SIP56492.1, 1150-2511 (-): CAZyme, GH91
SIP56493.1, 2537-3370 (-): transporter, TC 3.A.1.1.25
SIP56494.1, 3394-4278 (-): transporter, TC 3.A.1.1.37
SIP56495.1, 4294-5520 (-): signal transduction protein, SBP_bac_1
SIP56496.1, 5880-6872 (+): transcription factor, LacI,DBD-SUPERFAMILY + 0036955
SIP56497.1, 6972-7322 (-): transporter, TC 3.A.1.135.7
SIP56498.1, 7380-7556 (+): hypothetical protein
SIP56499.1, 7933-8184 (-): hypothetical protein
SIP56500.1, 8334-8558 (-): hypothetical protein
SIP56501.1, 8569-8760 (-): transcription factor, DBD-SUPERFAMILY + 0039384
SIP56502.1, 9027-10601 (-): GMP synthase [glutamine-hydrolyzing]
SIP56503.1, 10881-11468 (+): transporter, TC 2.A.115.2.14
SIP56504.1, 11673-11945 (+): transcription factor, HTH_psq,DBD-SUPERFAMILY + 0039384
SIP56505.1, 12011-13171 (-): CAZyme, GH5_2
SIP56506.1, 13193-15841 (-): transporter, TC 3.A.3.5.15
SIP56507.1, 15897-16274 (-): signal transduction protein, HMA
SIP56508.1, 16299-16610 (-): Copper-sensing transcriptional repressor CsoR
SIP56509.1, 17555-21721 (-): transporter, TC 3.A.7.17.1
SIP56510.1, 21724-21984 (-): hypothetical protein
SIP56511.1, 22070-22489 (-): hypothetical protein
SIP56512.1, 22632-22928 (-): Virulence factor EsxA
SIP56513.1, 23301-23684 (-): hypothetical protein
SIP56514.1, 23855-24481 (-): hypothetical protein
SIP56515.1, 24684-25325 (-): hypothetical protein
SIP56516.1, 25656-25952 (-): hypothetical protein
SIP56517.1, 26031-26426 (-): hypothetical protein
SIP56518.1, 26682-27053 (-): hypothetical protein
SIP56519.1, 27256-27681 (-): hypothetical protein
SIP56520.1, 27886-29343 (+): Transposase IS66 family protein
SIP56521.1, 29587-29823 (-): hypothetical protein
SIP56522.1, 29866-30564 (-): hypothetical protein
SIP56523.1, 30564-30731 (-): hypothetical protein
SIP56524.1, 30784-31167 (-): hypothetical protein
SIP56525.1, 31382-31804 (-): hypothetical protein
SIP56526.1, 31807-32202 (-): hypothetical protein
SIP56527.1, 32175-32465 (-): hypothetical protein
SIP56528.1, 32483-32605 (-): hypothetical protein
SIP56529.1, 32789-33406 (-): hypothetical protein
SIP56530.1, 33522-33746 (-): hypothetical protein
SIP56531.1, 33968-34459 (-): hypothetical protein
SIP56532.1, 34506-35201 (-): hypothetical protein
SIP56533.1, 35342-35638 (-): hypothetical protein